Compound: Clavulone I
KEGG compound C13810
Also called: Claviridenone d

Properties:
Formula: C25H34O7
Exact mass: 446.2305
Mol weight: 446.53

Classification:
Lipids > FA  Fatty acyls > FA03 Eicosanoids > FA0312 Clavulones

Cross-references:
CAS: 85700-42-1
PubChem: 854055
LIPIDMAPS: LMFA03120001
KNApSAcK: C00043396
NIKKAJI: J227.731J
